Pentanoic Acids
Homo sapiens, Comparative Toxicogenomics Database, MeSH D010421

Interactions in context:
- Pentanoic Acids inhibits the reaction [[DCXR protein co-treated with NADP] results in increased reduction of Diacetyl] (PMID 28595002)
